Molecular basics of tumor angiogenesis
The Role of PTEN in Tumor Angiogenesis. Stéphane Rodriguez, et al. J Oncol. 2012;2012:141236. PMC3167192, Figure 1

Molecular basics of tumor angiogenesis. Key players of tumor angiogenesis and their main functions are depicted here. (a) Once a tumor has reached a volume of 1-2 mm3, tumor cells start to be hypoxic, and HIF1α is stabilized. Activated HIF pathway leads to the expression of several genes (within green square) which greatly contribute to VEGF production. VEGF amplify this system through VEGF-dependent MMPs expression involved in ECM degradation and growth factors release. VEGF acts as a chemoattractant on endothelial cells from the nearest vessels and triggers vessel sprouting. Stimulated VEGFR2 leads to the expression of Dll4, a Notch ligand which inhibits the tip cell transformation through VEGFR1 upregulation. VEGFR activation mediates proteases expression, VE-Cad complex disruption leading to cell/cell and cell/matrix detachment. In parallel, Tie2 stimulation by Ang2 induces pericytes detachment. This step is required for endothelial cell migration and proliferation. (b) While tip cells drive vessel elongation towards the source of VEGF and through EphB4/ephrinB2 signaling, tumor cells attract stromal cells. These stromal cells, comprising tumor-associated macrophages (TAM) and fibroblasts contribute to tumor angiogenesis through secretion of proangiogenic factors. During vessel elongation, new ECM is synthesized, and few pericytes will cover the neovessel. This—in conjunction with NO production and disruption of adherens junctions—results in a leaky vessel. (c) The resulting vasculature is tortuous with many dead ends and is prone to cell extravasation. Moreover, endothelial cells contribute to tumor growth by secreting supporting molecules in addition to carrying nutrients and oxygen.

Text mining of the figure suggests these Homo sapiens genes: EPO, NOS2, EPHB4, TAM, PDGFB
